# Bifunctional heparan sulfate N-deacetylase/N-sulfotransferase 3 (gene NDST3, UniProt O95803, HMDBP11855, locus 4q26); also called Glucosaminyl N-deacetylase/N-sulfotransferase 3, N-heparan sulfate sulfotransferase 3, NDST-3, hNDST-3, N-HSST 3

Organism: Homo sapiens
EC: 3.-.-.-, 2.8.2.8
Specific function: Essential bifunctional enzyme that catalyzes both the N-deacetylation and the N-sulfation of glucosamine (GlcNAc) of the glycosaminoglycan in heparan sulfate. Modifies the GlcNAc-GlcA disaccharide repeating sugar backbone to make N-sulfated heparosan, a prerequisite substrate for later modifications in heparin biosynthesis. Has high deacetylase activity but low sulfotransferase activity.

## Reactions
Phosphoadenosine phosphosulfate + [heparan sulfate]-glucosamine = Adenosine 3',5'-diphosphate + [heparan sulfate]-N-sulfoglucosamine (experimental data)

## Pathways
Glycosaminoglycan biosynthesis - heparan sulfate / heparin (map00534); heparan sulfate biosynthesis; heparin biosynthesis

## Associated metabolites
Phosphoadenosine phosphosulfate; Adenosine 3',5'-diphosphate

## Gene Ontology
Biological process: heparan sulfate proteoglycan biosynthetic process; heparin biosynthetic process
Cellular component: Golgi membrane; integral to membrane
Molecular function: [heparan sulfate]-glucosamine N-sulfotransferase activity; deacetylase activity